Organism: Homo sapiens
Type: enzyme
EC: 2.3.2.26
General function: Involved in binding
Specific function: Component of PA700, an ATP-dependent multisubunit protein that activates the proteolytic activities of the multifunctional proteinase (20S proteasome) of the 26S complex. Specifically interacts with the ligand binding domain of the thyroid hormone receptor (in a thyroid hormone T3-independent manner) and with retinoid X receptor (RXR). Could be E3 ubiquitin- protein ligase which accepts ubiquitin from an E2 ubiquitin- conjugating enzyme in the form of a thioester and then directly transfers the ubiquitin to targeted substrates
Domains: HECT (PF00632)

## Associated metabolites
Adenosine monophosphate; Pyrophosphate; Adenosine triphosphate; Phosphate

## Gene Ontology
Component: intracellular; cell part
Function: acid-amino acid ligase activity; ligase activity, forming carbon-nitrogen bonds; ligase activity; catalytic activity; binding
Process: protein modification process; macromolecule modification; macromolecule metabolic process; metabolic process

## References
PMID 18669648, PMID 19690332, PMID 15302935, PMID 17081983, PMID 17924679, PMID 19413330, PMID 17525332, PMID 16964243, PMID 18220336, PMID 17053785, PMID 7584044, PMID 7776974

Protein: Probable E3 ubiquitin-protein ligase TRIP12 (gene TRIP12, UniProt Q14669, HMDBP09328, locus 2q36.3); also called TR-interacting protein 12, TRIP-12, Thyroid receptor-interacting protein 12